Congenital Generalized Lipodystrophy Type 2
Organism: Homo sapiens
Source: DisGeNet, disease

Members (2):
AGPAT2, BSCL2